MNXR196465: Enterobacter ribonuclease

Reaction: an mRNA + H2O = 2 an mRNA fragment
Not balanced or not checked.
Compounds:
- an mRNA (MNXM1563190; metacycM:mRNA-Holder), C10H14O16P3*4, charge -3, SMILES [*]OP(=O)([O-])OC[C@H]1O[C@@H]([*])[C@H](O)[C@@H]1OP(=O)([O-])OC[C@H]1O[C@@H]([*])[C@H](O)[C@@H]1OP(=O)([O-])O[*]
- H2O (WATER; mnx:WATER), H2O, charge 0, SMILES [H]O[H]
- an mRNA fragment (MNXM19465; metacycM:mRNA-Fragments)
EC numbers: 3.1.26; 4.6.1.21 (Enterobacter ribonuclease)

The same reaction in each source database:
- MetaCyc 3.1.27.6-RXN: an mRNA + H2O => 2 an mRNA fragment
- MetaCyc RXN0-5509: an mRNA + H2O => 2 an mRNA fragment
